Organism: Bacteroides thetaiotaomicron VPI-5482
EC: 4.2.1.20
Specific function: The beta subunit is responsible for the synthesis of L-tryptophan from indole and L-serine.
Domains: PALP (PF00291)

Pathways:
Biosynthesis of amino acids (map01230); Biosynthesis of secondary metabolites (map01110); Glycine, serine and threonine metabolism (map00260); L-tryptophan biosynthesis; Phenylalanine, tyrosine and tryptophan biosynthesis (map00400)

Gene Ontology:
Biological process: tryptophan biosynthetic process
Cellular component: cytoplasm
Molecular function: tryptophan synthase activity

References:
PMID 12663928

Protein: Tryptophan synthase beta chain (gene TRPB, UniProt Q8AAD2, HMDBP13096)